san1
Schizosaccharomyces pombe, Gene Ontology annotations (PomBase)

Regulator gene: SPBC2A9.04c, RING finger protein

Targets (1):
- asf1 (SPCC663.05c), histone H3-H4 chaperone Asf1: target of ubiquitin protein ligase activity, mutant phenotype, during or as part of ubiquitin-dependent protein catabolic process, PMID 21324894
